NUAK1: innate immunity interactions
Curated in InnateDB. Organism: Homo sapiens.

APP interacts with NUAK1 (physical association). protein array, PMID 21832049
NUAK1 interacts with ELAVL1 (physical association; NUAK1 rna). anti bait coimmunoprecipitation, epithelial cell, cervical cancer cell line, PMID 19322201
Phosphorylation of NUAK1 by AKT1 (phosphorylation reaction; AKT1 as enzyme, NUAK1 as enzyme target). in-gel kinase assay, liver cancer cell, PMID 12409306